Ortholog: A1 cistron-splicing factor AAR2
KEGG ortholog K13205
Symbol: AAR2, C20orf4

[Functional classification]
  KEGG Orthology (KO) > Brite Hierarchies > Protein families: genetic information processing > Spliceosome
  Spliceosome > Other splicing related proteins > Spliceosome associated proteins (SAPs) > Other SAPs

[Genes in model organisms]
  Homo sapiens (human): AAR2
  Mus musculus (house mouse): Aar2
  Drosophila melanogaster (fruit fly): CG12320
  Caenorhabditis elegans (nematode): F10B5.2
  Saccharomyces cerevisiae (budding yeast): AAR2
  Arabidopsis thaliana (thale cress): AT1G66510
  Rattus norvegicus (rat): Aar2
  Danio rerio (zebrafish): aar2
  Schizosaccharomyces pombe (fission yeast): aar2
  Oryza sativa japonica (Japanese rice): 4335002

[References]
  Weber G et al. Mechanism for Aar2p function as a U5 snRNP assembly factor. Genes Dev 25:1601-12 (2011) doi:10.1101/gad.635911
  Gottschalk A et al. The yeast U5 snRNP coisolated with the U1 snRNP has an unexpected protein composition and includes the splicing factor Aar2p. RNA 7:1554-65 (2001)
